Reaction: 1,2-Diacyl-sn-glycerol(20:5(5Z,8Z,11Z,14Z,17Z)/22:6(4Z,7Z,10Z,13Z,16Z,19Z)) (MNXM1091574) + phosphate (MNXM9) = 1-5,8,11,14,17-eicosapentaenoyl-2-4,7,10,13,16,19-docosahexaenoyl-sn-glycerol-3-phosphate (MNXM1093581) + H2O (WATER)
Not balanced or not checked.
Compounds:
- 1,2-Diacyl-sn-glycerol(20:5(5Z,8Z,11Z,14Z,17Z)/22:6(4Z,7Z,10Z,13Z,16Z,19Z)) (MNXM1091574; biggM:12dgr205n3226n3)
- phosphate (MNXM9; chebi:43474), HO4P, charge -2, SMILES [H]OP(=O)([O-])[O-]
- 1-5,8,11,14,17-eicosapentaenoyl-2-4,7,10,13,16,19-docosahexaenoyl-sn-glycerol-3-phosphate (MNXM1093581; biggM:pa205n3226n3)
- H2O (WATER; mnx:WATER), H2O, charge 0, SMILES [H]O[H]

The same reaction in each source database:
- BiGG: Phosphate + 1,2-Diacyl-sn-glycerol(20:5(5Z,8Z,11Z,14Z,17Z)/22:6(4Z,7Z,10Z,13Z,16Z,19Z)) = H2O H2O + 1-5,8,11,14,17-eicosapentaenoyl-2-4,7,10,13,16,19-docosahexaenoyl-sn-glycerol-3-phosphate

Names: Phosphatidate phosphatase (20:5(5Z,8Z,11Z,14Z,17Z)/22:6(4Z,7Z,10Z,13Z,16Z,19Z))

Source identifiers: BiGG PAPA_EPA_DHA_c
MetaNetX MNXR160240
